ubc13-uev1a
Signalling relations curated in SPIKE. Organism: Homo sapiens.
Ubiquitin conjugating heterodimer complex

Toll-like receptor signaling in cell proliferation and survival.PMID;19775907

- Complex with members: UBE2N, UBE2V1
- Interacts with: TRAF6 [PMID 19775907]